Level of organisation: Molecular
Organ: nervous system
Component: object neuropathy target esterase (PR:000012946), action decreased
Downstream events: Lysolecithin, increased
Sex: Unspecific

Name: Neuropathy target esterase, inhibited
Key event 2262, AOP-Wiki

Part of:
- Inhibition of neuropathy target esterase leading to delayed neuropathy via lysolecithin cell membrane integration (AOP 543, as molecular initiating event)
- Inhibition of neuropathy target esterase leading to delayed neuropathy via increased inflammation (AOP 544, as molecular initiating event)

How it works:
This is an integral membrane protein found in both neural and non-neural tissues that has been highly conserved throughout evolution (van Tienhoven, Atkins, Li, & Glynn, 2002). Although the exact physiologic function of NTE is still not fully understood, this serine hydrolase appears to preferentially hydrolyze phospholipids and has been deduced to be a lysophospholipase (Wijeyesakere & Richardson, 2010; Quistad, Barlow, Winrow, Sparks, & Casida, 2003). It’s function in nervous tissue is believed to be involved in axonal maintenance and membrane lipid homeostasis and thus its disruption can lead to negative downstream neurological effects (Eskut & Koskderelioglu, 2021; Read, Li, Chao, Cavanagh, & Glynn, 2009; Richardson, et al., 2020).
Figure 2: Two-step reaction of NTE inhibition and aging. In the upper reaction, binding of the chemical inhibits the enzyme via phosphorylation followed by an irreversible aging reaction that displaces an R group attached to oxygen (pathway of the “neurotoxic” organophosphates). In the lower reaction, the enzyme is inhibited but aging does not occur due to stability of the phosphorous-carbon bonds of the attached compound on the NTE (pathway of the “non-neurotoxic” organophosphates, carbamates, and sulphonates). Image adapted from: (Richardson, et al., 2020).
Discovery of this enzyme was a direct product of the investigation on how organophosphates can lead to delayed neuropathy (Johnson, 1970). Preliminary studies looking at why only some organophosphates and related compounds cause OPIDN while others are unable to give rise to delayed neuropathy found that inhibition of the novel NTE enzyme occurs through a two-step process (figure 2). First, organophosphates and structurally similar chemicals are able to interact with the serine esterase domain of NTE via phosphorylation, greatly slowing down its rate of hydrolysis and making it essentially inhibited. The second step is an irreversible “aging” reaction in which the organophosphate loses an R group on an ester or amide bond, leaving behind a negatively charged phosphonyl group attached to the NTE which completes the inhibition (Johnson, 1974; Clothier & Johnson, 1979; Wijeyesakere & Richardson, 2010).

References:
Clothier, B., & Johnson, M. K. (1979). Rapid Aging of Neurotoxic Esterase after Inhibition by Di-isopropyl Phosphorofluoridate. Biochemical Journal, 177(2), 549-558.
Eskut, N., & Koskderelioglu, A. (2021). Neurotoxic Agents and Peripheral Neuropathy. In S. Sabuncuoglu, Neurotoxicity - New Advances. IntechOpen.
Johnson, M. K. (1970). Organophosphorus and other inhibitors of brain 'neurotoxic esterase' and the development of delayed neurotoxicity in hens. Biochemical Journal, 120(3), 523–531.
Johnson, M. K. (1974). The primary biochemical lesion leading to the delayed neurotoxic effects of some organophosphorus esters. Journal of Neurochemistry, 23(4), 785–789.
Quistad, G. B., Barlow, C., Winrow, C. J., Sparks, S. E., & Casida, J. E. (2003). Evidence that mouse brain neuropathy target esterase is a lysophospholipase. Proceedings of the National Academy of Sciences, 100(13), 7983-7987.
Read, D. J., Li, Y., Chao, M. V., Cavanagh, J. B., & Glynn, P. (2009). Neuropathy Target Esterase Is Required for Adult Vertebrate Axon Maintenance. The Journal of Neuroscience, 29(37), 11594 –11600.
Richardson, R. J., Fink, J. K., Glynn, P., Hufnagel, R. B., Makhaeva, G. F., & Wijeyesakere, S. J. (2020). Neuropathy target esterase (NTE/PNPLA6) and organophosphorus compound-induced delayed neurotoxicity (OPIDN). In M. Aschner, & L. G. Costa, Advances in Neurotoxicology (Vol. 4, pp. 1-78). Academic Press.
van Tienhoven, M., Atkins, J., Li, Y., & Glynn, P. (2002). Human Neuropathy Target Esterase Catalyzes Hydrolysis of Membrane Lipids. Journal of Biological Chemistry, 277(23), 20942-20948.
Wijeyesakere, S. J., & Richardson, R. J. (2010). Neuropathy Target Esterase. In R. Krieger, Hayes' Handbook of Pesticide Toxicology (pp. 1435-1455). Academic Press.